Four intracellular destinations of glucose that suggest an intersection in “X.” Glucose enters astrocytes mainly via GLUT1, and neurons mainly via GLUT3 and is trapped by phosphorylation (catalyzed by hexokinase 1, HK1)
Glycolysis-Derived Compounds From Astrocytes That Modulate Synaptic Communication. Carlos-Alberto Gonçalves, et al. Front Neurosci. 2018;12:1035. PMC6351787, F1

Four intracellular destinations of glucose that suggest an intersection in “X.” Glucose enters astrocytes mainly via GLUT1, and neurons mainly via GLUT3 and is trapped by phosphorylation (catalyzed by hexokinase 1, HK1). Afterward, four destinations are possible; these form a crossroads in the shape of an X, where glycogen synthesis and the pentose phosphate pathway (PPP) are the left and right arms of the X, and glycolysis (until pyruvate) and the hexosamine pathway (HP) are the left and right legs of the X. The deviation of glycolysis that generates methylglyoxal (MG) is also indicated. PFK-1, phosphofructokinase-1; G-3P, glyceraldehyde 3-phosphate; DHAP, dihydroxyacetone phosphate.
